Reaction: 3 hydroxydecanoic acid + CoA = (R)-Hydroxydecanoyl-CoA + H2O
Not balanced or not checked.
Compounds:
- 3 hydroxydecanoic acid (MNXM1092438; biggM:R_3hdcaa)
- CoA (MNXM727276; chebi:57287), C21H32N7O16P3S, charge -4, SMILES CC(C)(COP(=O)([O-])OP(=O)([O-])OC[C@H]1O[C@@H](N2C=NC3=C2N=CN=C3N)[C@H](O)[C@@H]1OP(=O)([O-])[O-])[C@@H](O)C(=O)NCCC(=O)NCCS
- (R)-Hydroxydecanoyl-CoA (MNXM4928; biggM:R_3hdcoa)
- H2O (WATER; mnx:WATER), H2O, charge 0, SMILES [H]O[H]

The same reaction in each source database:
- BiGG: Coenzyme A + H+ + 3 hydroxydecanoic acid = H2O H2O + (R)-Hydroxydecanoyl-CoA

Names: R hydroxy acyl CoA thioesterase C100

Source identifiers: BiGG RHACOAE100
MetaNetX MNXR162543
